ITGA4-ITGB7 complex
Homo sapiens, CORUM

Synonyms: alpha4-beta7 integrin complex
Functions: cell adhesion; integrin complex
Drugs: Vedolizumab is a humanized monoclonal antibody, indicated for the treatment of moderately to severely active ulcerative colitis (UC) or Crohn's disease (CD), that specifically binds to the alpha4beta7 integrin. (PMID:36400983) Antegren (Natalizumab) is a humanized monoclonal antibody directed against alpha 4-integrin. This antibody binds to the alpha 4 subunit of alpha 4 beta 1-integrin (VLA-4) and alpha 4 beta 7-integrin on leukocytes and blocks the interaction of these integrins with their ligands (VCAM and MadCAM).(PMID:12243004)
Cell line: mucosal lymphocytes
Purification: coimmunoprecipitation
Reference: PMID 1542691

Subunits (2):
- ITGA4 (integrin subunit alpha 4): Integrin alpha-4
- ITGB7 (integrin subunit beta 7): Integrin beta-7
